Type: antibody, approved drug

Targets:
1. Fc fragment of IgG receptor and transporter [FCGRT] (antibody, binding, selective; pKd 10.5; human; PMID 30402880)
2. Fc fragment of IgG receptor and transporter [FCGRT] (antibody, binding, selective; pKd 10.4; human; PMID 30402880)
3. Fc fragment of IgG receptor and transporter [FCGRT] (antibody, inhibition; pIC50 8.5; human; PMID 30402880)

Ligand: nipocalimab